Organism: Escherichia coli K-12 MG1655
EC: 3.4.13.9
Location: Cytoplasmic
General function: Involved in cellular process
Specific function: Splits dipeptides with a prolyl residue in the C- terminal position and a polar or nonpolar amino acid at the N- terminal position. With much lower efficiency, also catalyzes the stereoselective hydrolysis of a wide variety of organophosphate triesters and organophosphonate diesters. Is able to hydrolyze the organophosphorus insecticide paraoxon and the p-nitrophenyl analogs of the nerve agents GB (sarin), GD (soman), GF, Vx and rVX

Gene Ontology
Function: catalytic activity; hydrolase activity; metalloexopeptidase activity; metallopeptidase activity; peptidase activity; peptidase activity, acting on L-amino acid peptides
Process: cellular process; macromolecule metabolic process; metabolic process; protein metabolic process; proteolysis

References
PMID 9278503, PMID 1379743, PMID 16738553, PMID 2243799, PMID 15313226

Protein: Xaa-Pro dipeptidase (pepQ, b3847, UniProt P21165); also called X-Pro dipeptidase, Imidodipeptidase, Proline dipeptidase, Prolidase